PRL receptor (PRLR) dimer complex (Prolactin receptor, PRLR, UniProt P16471)

Organism: Homo sapiens

Function:
This is a receptor for the anterior pituitary hormone prolactin (PRL). Acts as a prosurvival factor for spermatozoa by inhibiting sperm capacitation through suppression of SRC kinase activation and stimulation of AKT. Isoform 4 is unable to transduce prolactin signaling. Isoform 6 is unable to transduce prolactin signaling.